2 reactions in ModelSEED biochemistry, ordered through shared intermediates.

1. rxn12187 | (2E,6E)-Farnesyl-diphosphate diphosphate-lyase (beta-selinene-forming) | Farnesyldiphosphate => PPi + beta-Selinene | EC 4.2.3.66
2. rxn25015 | RXN-8587.c | Farnesyldiphosphate => PPi + Alpha-selinene | EC 4.2.3.-

These steps belong to the MetaCyc pathway selinene biosynthesis.
Classes: Sesquiterpenoid Biosynthesis; Terpenoid Biosynthesis; Secondary Metabolite Biosynthesis